Left side:
- N-(30-hydroxytriacontanoyl)-sphing-4-enine [N-(ω-hydroxytriacontanoyl)sphingosine]: CHEBI:138664; formula C48H95NO4, charge 0; SMILES CCCCCCCCCCCCC/C=C/[C@@H](O)[C@H](CO)NC(=O)CCCCCCCCCCCCCCCCCCCCCCCCCCCCCO
- 1,2,3-tri-(9Z,12Z)-octadecadienoylglycerol [1,2,3-trilinoleoylglycerol]: CHEBI:75844; formula C57H98O6, charge 0; SMILES CCCCC/C=C\C/C=C\CCCCCCCC(=O)OCC(COC(=O)CCCCCCC/C=C\C/C=C\CCCCC)OC(=O)CCCCCCC/C=C\C/C=C\CCCCC
Right side:
- N-[30-(9Z,12Z-octadecadienoyloxy)-triacontanoyl]-sphing-4-enine [N-(30-(9Z,12Z-octadecadienoyloxy)-tricontanoyl)-sphing-4-enine]: CHEBI:34862; formula C66H125NO5, charge 0; SMILES CCCCC/C=C\C/C=C\CCCCCCCC(=O)OCCCCCCCCCCCCCCCCCCCCCCCCCCCCCC(=O)N[C@@H](CO)[C@H](O)/C=C/CCCCCCCCCCCCC
- di-(9Z,12Z)-octadecadienoylglycerol [dilinoleoylglycerol]: CHEBI:138658; formula C39H68O5, charge 0; SMILES [1*]OC(CO[2*])COC(=O)CCCCCCC/C=C\C/C=C\CCCCC
Reaction SMILES (left to right): CCCCCCCCCCCCC/C=C/[C@@H](O)[C@H](CO)NC(=O)CCCCCCCCCCCCCCCCCCCCCCCCCCCCCO.CCCCC/C=C\C/C=C\CCCCCCCC(=O)OCC(COC(=O)CCCCCCC/C=C\C/C=C\CCCCC)OC(=O)CCCCCCC/C=C\C/C=C\CCCCC>>CCCCC/C=C\C/C=C\CCCCCCCC(=O)OCCCCCCCCCCCCCCCCCCCCCCCCCCCCCC(=O)N[C@@H](CO)[C@H](O)/C=C/CCCCCCCCCCCCC.[1*]OC(CO[2*])COC(=O)CCCCCCC/C=C\C/C=C\CCCCC
Status: approved, chemically balanced.

Enzymes curated in Swiss-Prot (2 proteins, 2 organisms):
- Homo sapiens (Human): PNPLA1, Omega-hydroxyceramide transacylase (Q8N8W4; physiological direction left-to-right; experimental; PMID:28248318)
- Mus musculus (Mouse): Pnpla1, Omega-hydroxyceramide transacylase (Q3V1D5; physiological direction left-to-right; curator inference; PMID:28248300)

Literature: PMID:28248318

These participants make up RHEA:55264: N-(30-hydroxytriacontanoyl)-sphing-4-enine + 1,2,3-tri-(9Z,12Z)-octadecadienoylglycerol = N-[30-(9Z,12Z-octadecadienoyloxy)-triacontanoyl]-sphing-4-enine + di-(9Z,12Z)-octadecadienoylglycerol
Gene Ontology function: GO:0106341 omega-hydroxyceramide transacylase activity
Cross-references: MetaCyc RXN-20357
Specific form of: N-(30-hydroxytriacontanoyl)-sphing-4-enine + a (9Z,12Z)-octadecadienoyl-containing triacyl-sn-glycerol = N-[30-(9Z,12Z-octadecadienoyloxy)-triacontanoyl]-sphing-4-enine + a diacylglycerol (RHEA:65696)
